Organism: Clostridium bartlettii DSM 16795
Source: RegPrecise 3
Regulator type: RNA regulatory element
Size: 6 genes in 2 operons
Method: comparative genomics reconstruction; positions are relative to the first gene's start codon

Regulated operons:
Operon thiD-thiM-tenA-thiT-thiE
  Element: ATTAAAGTGCTAGGG... at -297 (score 64.4)
  thiD (CLOBAR_02041): Phosphomethylpyrimidine kinase (EC 2.7.4.7)
  thiM (CLOBAR_02040): Hydroxyethylthiazole kinase (EC 2.7.1.50)
  tenA (CLOBAR_02039): Thiaminase II (EC 3.5.99.2)
  thiT (CLOBAR_02038): Substrate-specific component ThiT of thiamin ECF transporter
  thiE (CLOBAR_02037): Thiamin-phosphate pyrophosphorylase (EC 2.5.1.3)
Operon thiC
  Element: GAAATATATACAGGG... at -291 (score 48.6)
  thiC (CLOBAR_02453): Thiamine biosynthesis protein ThiC

Regulon: TPP regulon
Biological process: Thiamine biosynthesis
Effector: Thiamine pyrophosphate
Regulator family: RF00059
Regulog: TPP - Clostridiaceae
